Schematic representation of the Rim pathway in C
The Rim Pathway Mediates Antifungal Tolerance in Candida albicans through Newly Identified Rim101 Transcriptional Targets, Including Hsp90 and Ipt1. Cécile Garnaud, et al. Antimicrob Agents Chemother. 2018 Mar;62(3):e01785-17. PMC5826160, F1

Schematic representation of the Rim pathway in C. albicans. External pH is sensed by a complex of 2 transmembrane proteins, Rim9 and Rim21/Dfg16, and the arrestin-like protein Rim8. Under neutral-alkaline conditions, Rim8 is hyperphosphorylated, leading to endocytosis of this membrane complex and recruitment of the endosomal sorting complexes required for transport (ESCRT) I, II, and III. Two other Rim proteins, Rim20 and the signaling protease Rim13, are then recruited (via Rim8 or an orthologue of S. cerevisiae Rim23, which has not yet been identified in C. albicans), leading to cleavage of the C-terminal inhibitory domain of Rim101, the final transcription factor of the Rim pathway. Once activated, Rim101p migrates to the nucleus and regulates the expression of target genes involved in multiple cellular processes, including growth, iron metabolism, cell wall structure, yeast-to-hypha transition, adhesion, and biofilm formation.
